Organism: Homo sapiens

Regulation collected from pathway and interaction resources:
1. HIF1A (Hypoxia-inducible factor 1-alpha) regulates transcription of [this gene product] [HTRIdb; PMID 19828020]
2. Binding partners, no direction known: ABI2 [HuRI, IntAct; PMID 25416956, 29892012]; AGGF1 [HINT, HPRD, SPIKE; PMID 33961781, 16189514]; BLOC1S1 [HINT, HPRD, HuRI, IntAct, Lit-BM-17, SPIKE; PMID 15102850, 22203680, 33961781, 25416956, 32296183, 17145710]; BLOC1S2 [HINT, HPRD, SPIKE; PMID 15102850, 22203680, 33961781, 17145710]; BLOC1S3 [HINT, SPIKE; PMID 15102850, 22203680, 33961781, 17145710]; BLOC1S4 [HINT, HPRD, IntAct, Lit-BM-17, SPIKE; PMID 15102850, 22203680, 33961781, 17145710]; BLOC1S5 [BioGRID, HINT, SPIKE; PMID 12019270, 15102850, 22203680, 33961781, 17145710]; [this gene product] [HINT, HPRD, IntAct, Lit-BM-17; PMID 12019270, 15102850, 16169070, 16189514, 25416956]; CEP44 [HINT, HuRI, IntAct; PMID 33961781, 32296183]; DTNBP1 [HINT, HPRD, HuRI, IntAct, Lit-BM-17, SPIKE; PMID 15102850, 16448387, 22203680, 33961781, 32296183, 26186194, 17145710]; EPS8 [HPRD, SPIKE; PMID 16189514]; EXOC8 [HPRD, HuRI, IntAct, SPIKE; PMID 16189514, 32296183]; INSYN1 [HuRI, IntAct; PMID 32296183]; LURAP1 [HPRD, SPIKE; PMID 16189514, 17145710]; NDC80 [HPRD, SPIKE; PMID 16189514]; NTAQ1 [HPRD, SPIKE; PMID 16189514]; NUP62 [HuRI, IntAct; PMID 25416956, 32296183]; PLEKHA5 [SPIKE; PMID 20936779]; PLEKHF2 [HPRD, HuRI, IntAct, SPIKE; PMID 16189514, 32296183]; SKA1 [HINT, HPRD, HuRI, IntAct, SPIKE; PMID 33961781, 16189514, 25416956, 31515488, 32296183, 17145710]; SMN1 [HuRI, IntAct; PMID 25416956, 32296183]; SNAPIN [HINT, HPRD, SPIKE; PMID 15102850, 22203680, 33961781, 17145710]; STX11 [HuRI, IntAct; PMID 25416956, 32296183]; STX12 [HINT, HPRD, Lit-BM-17; PMID 10610180, 33961781]; WASHC3 [HINT, HuRI, IntAct; PMID 33961781, 16189514, 31515488, 32296183]

Intercellular roles and location: intracellular

Target: BLOC1S6
Identifier: Q9UL45
Protein name: Biogenesis of lysosome-related organelles complex 1 subunit 6